Relations of Homo sapiens dihydrofolate(2-) in Recon X, through Pathway Commons
The pairs below are inferred automatically from reactions and complexes. Any citations are for those, not for the pair itself.

dihydrofolate(2-) is produced from (6R)-5,10-methylenetetrahydrofolate(2-) [PMID 2243092, 14967037]; (6S)-5,6,7,8-tetrahydrofolate(2-) [PMID 2656695, 6504041, 11278511]; Folate [PMID 962851, 1631094, 4396284, 6882460, 15153070, 16171773]; dUMP(2-) [PMID 2243092, 2656695, 11278511, 14967037].
dihydrofolate(2-) is used to produce (6S)-5,6,7,8-tetrahydrofolate(2-) [PMID 962851, 1631094, 2248959, 6323448, 6504041, 6882460 and 2 more]; Folate [PMID 1631094, 6882460, 15153070].
dihydrofolate(2-) reacts with L-glutamate(1-) [PMID 10777604].